Codeine and morphine Metabolism pathway as the most significant curated signaling pathway with a p-value of 3
Synergistic Epistasis and Systems Biology Approaches to Uncover a Pharmacogenomic Map Linked to Pain, Anti-Inflammatory and Immunomodulating Agents (PAIma) in a Healthy Cohort. Alireza Sharafshah, et al. Cell Mol Neurobiol. 2024 Dec;44(NA). PMC11541314, F6

Codeine and morphine Metabolism pathway as the most significant curated signaling pathway with a p-value of 3.69e-13 envisaged by Cytoscape. This illustration confirms the major impact of Pain signaling pathways in the PAIma panel

Possible Homo sapiens genes, matched automatically to the figure's text: CYP3A4, UGT2B4, CYP2D6, CYP2C8, UGT2B7, UGT1A1, UGT1A3, UGT1A9, ABCC2, ABCC3, ABCB1, SLCO1B1
